A KEGG ortholog group

## Reactions catalysed
- Protein glutamine + S-Adenosyl-L-methionine <=> Protein N5-methyl-L-glutamine + S-Adenosyl-L-homocysteine (R10806)

## Functional classification
- KEGG Orthology (KO) > Brite Hierarchies > Protein families: genetic information processing > Translation factors
- Enzymes > 2. Transferases > 2.1  Transferring one-carbon groups > 2.1.1  Methyltransferases > 2.1.1.297  peptide chain release factor N5-glutamine methyltransferase
- Translation factors > Eukaryotic type > Release factors
- Translation factors > Prokaryotic type > Release factors

This ortholog is release factor glutamine methyltransferase.
KEGG ortholog K02493
Symbol: hemK, prmC, HEMK
EC: 2.1.1.297

## Genes in model organisms
- Homo sapiens (human): HEMK1
- Mus musculus (house mouse): Hemk1
- Drosophila melanogaster (fruit fly): HemK1
- Arabidopsis thaliana (thale cress): AT5G64150
- Escherichia coli K-12 MG1655: prmC
- Bacillus subtilis subsp. subtilis 168: prmC
- Rattus norvegicus (rat): Hemk1
- Danio rerio (zebrafish): hemk1
- Oryza sativa japonica (Japanese rice): 4352776
- Mycobacterium tuberculosis H37Rv: hemK
- Pseudomonas aeruginosa PAO1: hemK
- Synechocystis sp. PCC 6803: hemK

## Cross-references
- COG: COG2890

## References
- Nakahigashi K et al. HemK, a class of protein methyl transferase with similarity to DNA methyl transferases, methylates polypeptide chain release factors, and hemK knockout induces defects in translational termination. Proc Natl Acad Sci U S A 99:1473-8 (2002) doi:10.1073/pnas.032488499
- Heurgue-Hamard V et al. The hemK gene in Escherichia coli encodes the N(5)-glutamine methyltransferase that modifies peptide release factors. EMBO J 21:769-78 (2002) doi:10.1093/emboj/21.4.769
- Ishizawa T et al. The human mitochondrial translation release factor HMRF1L is methylated in the GGQ motif by the methyltransferase HMPrmC. Biochem Biophys Res Commun 373:99-103 (2008) doi:10.1016/j.bbrc.2008.05.176
